Pathway: phthalate degradation
Organism: Arthrobacter keyseri

Class: Xenobiotic degradation

Member: 3,4-dihydroxyphthalate decarboxylase, gene phtC, UniProt Q9AGK2, EC 4.1.1.69
  3,4-dihydroxyphthalate + H(+) => 3,4-dihydroxybenzoate + CO2 [RHEA:18601] PMID:11371533, PMID:7085570
  Cofactors: a divalent metal cation
  Evidence for the pathway: experimental (PMID:11371533, PMID:7085570)
